KEGG pathway: Glycolysis / Gluconeogenesis

63 reactions in ModelSEED biochemistry, ordered through shared intermediates.

1. rxn00247 | ATP:oxaloacetate carboxy-lyase (transphosphorylating;phosphoenolpyruvate-forming) | ATP + Oxaloacetate <=> ADP + CO2 + Phosphoenolpyruvate | EC 4.1.1.49
2. rxn00305 | GTP:oxaloacetate carboxy-lyase (adding GTP;phosphoenolpyruvate-forming) | Oxaloacetate + GTP <=> CO2 + GDP + Phosphoenolpyruvate | EC 4.1.1.32
3. rxn00459 | 2-phospho-D-glycerate hydro-lyase (phosphoenolpyruvate-forming) | 2-Phospho-D-glycerate <=> H2O + Phosphoenolpyruvate | EC 4.2.1.11; dG'0 -0.8 +/- 0.3 kcal/mol (openTECR)
4. rxn00519 | ITP:oxaloacetate carboxy-lyase (adding ITP; phosphoenolpyruvate-forming) | Oxaloacetate + ITP <=> CO2 + Phosphoenolpyruvate + IDP | EC 4.1.1.32
5. rxn00148 | ATP:pyruvate 2-O-phosphotransferase | ATP + Pyruvate <=> ADP + Phosphoenolpyruvate + H+ | EC 2.7.1.40; dG'0 4.7 +/- 1.1 kcal/mol (openTECR)
6. rxn00499 | (S)-Lactate:NAD+ oxidoreductase | NAD + L-Lactate <=> NADH + Pyruvate + H+ | EC 1.1.1.27; dG'0 4.8 +/- 1.3 kcal/mol (openTECR)
7. rxn00011 | pyruvate:thiamin diphosphate acetaldehydetransferase (decarboxylating) | CO2 + 2-Hydroxyethyl-ThPP <=> Pyruvate + TPP + H+ | EC 1.2.4.1, 2.2.1.6, 4.1.1.1
8. rxn00544 | R00755 | TPP + Acetaldehyde <=> 2-Hydroxyethyl-ThPP | EC 4.1.1.1; dG'0 -2.6 +/- 0.5 kcal/mol (eQuilibrator)
9. rxn02342 | R03270 | Lipoamide + 2-Hydroxyethyl-ThPP <=> TPP + S-Acetyldihydrolipoamide | EC 1.2.4.1; dG'0 0.4 +/- 0.5 kcal/mol (eQuilibrator)
10. rxn01871 | acetyl-CoA:enzyme N6-(dihydrolipoyl)lysine S-acetyltransferase | Acetyl-CoA + Dihydrolipoamide <=> CoA + S-Acetyldihydrolipoamide | EC 2.3.1.12; dG'0 4.2 +/- 0.4 kcal/mol (eQuilibrator)
11. rxn00536 | Ethanol:NADP+ oxidoreductase | NADP + Ethanol <=> NADPH + H+ + Acetaldehyde | EC 1.1.1.2, 1.1.1.71; dG'0 4.1 +/- 1.5 kcal/mol (dGPredictor)
12. rxn00506 | Acetaldehyde:NAD+ oxidoreductase | H2O + NAD + Acetaldehyde => NADH + Acetate + 2 H+ | EC 1.2.1.3, 1.2.1.5; dG'0 -9.8 +/- 0.4 kcal/mol (eQuilibrator)
13. rxn00172 | Acetate:CoA ligase (ADP-forming) | ATP + CoA + Acetate <=> ADP + Phosphate + Acetyl-CoA | EC 6.2.1.13; dG'0 0.7 +/- 0.5 kcal/mol (openTECR)
14. rxn13974 | pyruvate:ferredoxin 2-oxidoreductase (CoA-acetylating) | CO2 + Acetyl-CoA + H+ + 2 Reducedferredoxin <=> CoA + Pyruvate + 2 Oxidizedferredoxin | EC 1.2.7.-, 1.2.7.1
15. rxn07191 | D-glyceraldehyde-3-phosphate:ferredoxin oxidoreductase | H2O + Glyceraldehyde3-phosphate + Oxidizedferredoxin <=> 3 H+ + 3-Phosphoglycerate + Reducedferredoxin | EC 1.2.7.5, 1.2.7.6
16. rxn01100 | ATP:3-phospho-D-glycerate 1-phosphotransferase | ATP + 3-Phosphoglycerate <=> ADP + 1,3-Bisphospho-D-glycerate | EC 2.7.2.3; dG'0 4.9 +/- 0.3 kcal/mol (openTECR)
17. rxn01216 | 3-phospho-D-glycerate 1,2-phosphomutase | 1,3-Bisphospho-D-glycerate => H+ + DPG | EC 5.4.2.1, 5.4.2.4; dG'0 -7.6 +/- 1.5 kcal/mol (dGPredictor)
18. rxn01104 | 2,3-bisphospho-D-glycerate 2-phosphohydrolase | H2O + DPG <=> Phosphate + 3-Phosphoglycerate | EC 3.1.3.13; dG'0 -4.5 +/- 1.5 kcal/mol (dGPredictor)
19. rxn01106 | 2-Phospho-D-glycerate 2,3-phosphomutase | 2-Phospho-D-glycerate <=> 3-Phosphoglycerate | EC 5.4.2.1, 5.4.2.11, 5.4.2.12; dG'0 -1.4 +/- 0.2 kcal/mol (openTECR)
20. rxn00543 | ethanol:NAD+ oxidoreductase | NAD + Ethanol <=> NADH + H+ + Acetaldehyde | EC 1.1.1.1, 1.1.1.71; dG'0 4.6 +/- 2.1 kcal/mol (openTECR)
21. rxn00507 | Acetaldehyde:NADP+ oxidoreductase | H2O + NADP + Acetaldehyde => NADPH + Acetate + 2 H+ | EC 1.2.1.3, 1.2.1.4, 1.2.1.5; dG'0 -9.8 +/- 0.4 kcal/mol (eQuilibrator)
22. rxn00175 | Acetate:CoA ligase (AMP-forming) | ATP + CoA + Acetate <=> PPi + AMP + Acetyl-CoA | EC 6.2.1.1; dG'0 -1.4 +/- 0.5 kcal/mol (openTECR)
23. rxn31433 | R_acetyl_CoA_enzyme_N6__dihydrolipoyl_lysine_S_acetyltransferase | Acetyl-CoA + Enzyme N6-(dihydrolipoyl)lysine <=> CoA + [Dihydrolipoyllysine-residue acetyltransferase] S-acetyldihydrolipoyllysine
24. rxn00704 | alpha-D-Glucose 1-phosphate 1,6-phosphomutase | Glucose-1-phosphate <=> D-glucose-6-phosphate | EC 5.4.2.2, 5.4.2.5; dG'0 -1.7 +/- 0.6 kcal/mol (openTECR)
25. rxn01977 | alpha-D-Glucose 6-phosphate ketol-isomerase | D-glucose-6-phosphate <=> beta-D-Glucose 6-phosphate | EC 5.1.3.15, 5.3.1.9; dG'0 0.3 +/- 0.0 kcal/mol (openTECR)
26. rxn02380 | beta-D-Glucose 6-phosphate ketol-isomerase | beta-D-Glucose 6-phosphate <=> D-fructose-6-phosphate | EC 5.3.1.9; dG'0 0.7 +/- 0.3 kcal/mol (openTECR)
27. rxn00705 | D-Glucose-1-phosphate:D-glucose-1-phosphate 6-phosphotransferase | 2 H+ + 2 Glucose-1-phosphate <=> D-Glucose + alpha-D-glucose-1,6-biphosphate | EC 2.7.1.41
28. rxn01171 | D-glucose 1-epimerase | D-Glucose <=> beta-D-Glucose | EC 5.1.3.3; dG'0 -0.5 +/- 0.0 kcal/mol (openTECR)
29. rxn01169 | ATP:beta-D-glucose 6-phosphotransferase | ATP + beta-D-Glucose <=> ADP + H+ + beta-D-Glucose 6-phosphate | EC 2.7.1.1, 2.7.1.2; dG'0 -3.3 +/- 0.3 kcal/mol (openTECR)
30. rxn03481 | Arbutin 6-phosphate glucohydrolase | Quinol + beta-D-Glucose 6-phosphate => H2O + Arbutin-6P | EC 3.2.1.86; dG'0 -13.8 +/- 0.5 kcal/mol (eQuilibrator)
31. rxn03517 | ethanol:cytochrome c oxidoreductase | Pyrroloquinoline-quinone + Ethanol <=> Acetaldehyde + PQQH2 | EC 1.1.2.8
32. rxn06678 | Protein-N(pai)-phosphohistidine:sugar N(pai)-phosphotransferase | Salicin + Protein N-pros-phosphohistidine <=> Salicin-6P + Protein histidine | EC 2.7.1.69
33. rxn06860 | Protein-N(pai)-phosphohistidine:sugar N(pai)-phosphotransferase | Ursin + Protein N-pros-phosphohistidine <=> Arbutin-6P + Protein histidine | EC 2.7.1.69
34. rxn15095 | alpha-D-glucose-1-phosphate phosphohydrolase | H2O + Glucose-1-phosphate => Phosphate + alpha-D-Glucose | EC 3.1.3.10; dG'0 -3.8 +/- 0.4 kcal/mol (eQuilibrator)
35. rxn15249 | ATP:alpha-D-glucose 6-phosphotransferase | ATP + alpha-D-Glucose <=> ADP + H+ + alpha-D-Glucose 6-phosphate | EC 2.7.1.1, 2.7.1.2; dG'0 -3.3 +/- 0.3 kcal/mol (openTECR)
36. rxn15250 | alpha-D-Glucose 6-phosphate phosphohydrolase | H2O + alpha-D-Glucose 6-phosphate => Phosphate + alpha-D-Glucose | EC 3.1.3.9; dG'0 -2.7 +/- 0.3 kcal/mol (openTECR)
37. rxn15314 | Polyphosphate:D-glucose 6-phosphotransferase | alpha-D-Glucose => alpha-D-Glucose 6-phosphate | EC 2.7.1.63; dG'0 -212.9 +/- 1.5 kcal/mol (dGPredictor)
38. rxn15364 | alpha-D-Glucose 6-phosphate ketol-isomerase | alpha-D-Glucose 6-phosphate <=> beta-D-Fructose 6-phosphate | EC 5.3.1.9; dG'0 0.7 +/- 0.3 kcal/mol (openTECR)
39. rxn15493 | ATP:D-fructose-6-phosphate 1-phosphotransferase | ATP + beta-D-Fructose 6-phosphate <=> ADP + H+ + beta-D-Fructose 1,6-bisphosphate | EC 2.7.1.11; dG'0 -4.7 +/- 0.7 kcal/mol (openTECR)
40. rxn15116 | beta-D-fructose-1,6-bisphosphate D-glyceraldehyde-3-phosphate-lyase (glycerone-phosphate-forming) | beta-D-Fructose 1,6-bisphosphate <=> Glycerone-phosphate + Glyceraldehyde3-phosphate | EC 4.1.2.13; dG'0 5.6 +/- 0.5 kcal/mol (openTECR)
41. rxn00747 | D-glyceraldehyde-3-phosphate aldose-ketose-isomerase | Glyceraldehyde3-phosphate <=> Glycerone-phosphate | EC 5.3.1.1; dG'0 -1.9 +/- 0.1 kcal/mol (openTECR)
42. rxn15694 | enzyme N6-(dihydrolipoyl)lysine:NAD+ oxidoreductase | NAD + Enzyme N6-(dihydrolipoyl)lysine <=> NADH + H+ + Enzyme N6-(lipoyl)lysine | EC 1.8.1.4
43. rxn39387 | unnamed reaction | 2-Hydroxyethyl-ThPP + Enzyme N6-(lipoyl)lysine <=> TPP + [Dihydrolipoyllysine-residue acetyltransferase] S-acetyldihydrolipoyllysine
44. rxn15989 | ethanol:cytochrome c oxidoreductase | Ethanol + 2 Cytochrome cL <=> Acetaldehyde + 2 Reduced cytochrome cL | EC 1.1.2.7
45. rxn20583 | phosphoglucose mutase | Glucose-1-phosphate <=> alpha-D-Glucose 6-phosphate | EC 5.4.2.2; dG'0 -1.7 +/- 0.6 kcal/mol (openTECR)
46. rxn31240 | glucose-6-phosphate isomerase, putative | alpha-D-Glucose 6-phosphate <=> beta-D-Glucose 6-phosphate | EC 5.1.3.15; dG'0 -0.3 +/- 0.0 kcal/mol (openTECR)
47. rxn03482 | Salicin 6-phosphate glucohydrolase | beta-D-Glucose 6-phosphate + Saligenin => H2O + Salicin-6P | EC 3.2.1.86; dG'0 -13.8 +/- 0.5 kcal/mol (eQuilibrator)
48. rxn39279 | D-Glucose-1-phosphate:D-glucose-1-phosphate 6-phosphotransferase | 2 Glucose-1-phosphate <=> D-glucose-1,6-biphosphate + alpha-D-Glucose
49. rxn15363 | Protein-N(pai)-phosphohistidine:sugar N(pai)-phosphotransferase | Protein N-pros-phosphohistidine + alpha-D-Glucose <=> Protein histidine + alpha-D-Glucose 6-phosphate | EC 2.7.1.69
50. rxn15953 | ADP:D-glucose 6-phosphotransferase | ADP + alpha-D-Glucose <=> AMP + H+ + alpha-D-Glucose 6-phosphate | EC 2.7.1.147; dG'0 -3.4 +/- 1.5 kcal/mol (dGPredictor)
51. rxn39492 | ethanol:cytochrome c oxidoreductase | 2 Cytochrome c3+ + Ethanol <=> Acetaldehyde + 2 Cytochrome c2+
52. rxn00779 | D-glyceraldehyde 3-phosphate:NADP+ oxidoreductase | H2O + NADP + Glyceraldehyde3-phosphate => NADPH + 2 H+ + 3-Phosphoglycerate | EC 1.2.1.9; dG'0 -11.7 +/- 1.5 kcal/mol (dGPredictor)
53. rxn00781 | D-glyceraldehyde-3-phosphate:NAD+ oxidoreductase (phosphorylating) | NAD + Phosphate + Glyceraldehyde3-phosphate <=> NADH + H+ + 1,3-Bisphospho-D-glycerate | EC 1.2.1.12, 1.2.1.59; dG'0 0.5 +/- 0.6 kcal/mol (openTECR)
54. rxn00782 | D-glyceraldehyde-3-phosphate:NADP+ oxidoreductase (phosphorylating) | NADP + Phosphate + Glyceraldehyde3-phosphate <=> NADPH + H+ + 1,3-Bisphospho-D-glycerate | EC 1.2.1.13, 1.2.1.59; dG'0 0.3 +/- 1.5 kcal/mol (dGPredictor)
55. rxn06120 | Polyphosphate:D-glucose 6-phosphotransferase | beta-D-Glucose => beta-D-Glucose 6-phosphate | EC 2.7.1.63; dG'0 -212.9 +/- 1.5 kcal/mol (dGPredictor)
56. rxn20522 | glucose-6-phosphate isomerase | beta-D-Glucose 6-phosphate <=> beta-D-Fructose 6-phosphate | EC 5.3.1.9; dG'0 0.7 +/- 0.3 kcal/mol (openTECR)
57. rxn15952 | ADP:D-fructose-6-phosphate 1-phosphotransferase | ADP + beta-D-Fructose 6-phosphate <=> AMP + H+ + beta-D-Fructose 1,6-bisphosphate | EC 2.7.1.146; dG'0 -5.4 +/- 0.3 kcal/mol (eQuilibrator)
58. rxn15494 | beta-D-Fructose 1,6-bisphosphate 1-phosphohydrolase | H2O + beta-D-Fructose 1,6-bisphosphate <=> Phosphate + beta-D-Fructose 6-phosphate | EC 3.1.3.11; dG'0 -2.7 +/- 1.1 kcal/mol (openTECR)
59. rxn06231 | Protein-N(pai)-phosphohistidine:sugar N(pai)-phosphotransferase | D-Glucose + Protein N-pros-phosphohistidine <=> D-glucose-6-phosphate + Protein histidine | EC 2.7.1.69
60. rxn15954 | ADP:D-glucose 6-phosphotransferase | ADP + beta-D-Glucose <=> AMP + H+ + beta-D-Glucose 6-phosphate | EC 2.7.1.147; dG'0 -3.4 +/- 1.5 kcal/mol (dGPredictor)
61. rxn27702 | ALDOSE-1-EPIMERASE-RXN.d | alpha-D-Glucose <=> beta-D-Glucose | EC 5.1.3.3; dG'0 -0.5 +/- 0.0 kcal/mol (openTECR)
62. rxn39360 | protein-N(pi)-phosphohistidine:D-glucose 6-phosphotransferase | D-Glucose + Protein N-pros-phosphohistidine <=> Protein histidine + alpha-D-Glucose 6-phosphate
63. rxn39795 | D-glyceraldehyde-3-phosphate:ferredoxin oxidoreductase | H2O + Glyceraldehyde3-phosphate + 2 Oxidizedferredoxin <=> 3 H+ + 3-Phosphoglycerate + 2 Reducedferredoxin